iCHOv1: VITAMIN E METABOLISM
Organism: Cricetulus griseus
23 reactions and 4 genes.

reaction | equation | compartment | EC | gene rule | PMID
RE2327C: RE2327 | Alpha-tocopheryl hydroquinone + Ubiquinone-10 <-> Alpha-tocopheryl quinone + Ubiquinol-10 | cytosol | - | - | -
RE2373C: RE2373 | 8alpha-hydroxytocopherone <-> Alpha-tocopheryl quinone | cytosol | - | - | -
RE2375C: RE2375 | 7,8-epoxy-8alpha-hydroperoxytocopherone + H2O <-> 5,6-epoxy-alpha-tocopheryl quinone + Hydrogen peroxide | cytosol | - | - | -
RE2377C: RE2377 | 4alpha,5-epoxy-8alpha-hydroperoxytocopherone + H2O <-> 2,3-epoxy-alpha-tocopheryl quinone + Hydrogen peroxide | cytosol | - | - | -
RE2382C: RE2382 | Gamma-Tocopherol + H+ + NADPH + O2 -> 13'-hydroxy-gama-tocopherol + H2O + NADP+ | cytosol | - | - | -
RE2398C: RE2398 | 13'-hydroxy-gama-tocopherol + H+ + 2 NADPH + 2 O2 -> 13'-carboxy-gama-tocopherol + 3 H2O + 2 NADP+ | cytosol | - | - | -
RE2382R: RE2382 | Gamma-Tocopherol + H+ + NADPH + O2 -> 13'-hydroxy-gama-tocopherol + H2O + NADP+ | endoplasmic reticulum | - | (LOC100761725 or LOC100772743 or LOC100774306 or LOC100774306) and Por | -
RE2398R: RE2398 | 13'-hydroxy-gama-tocopherol + H+ + 2 NADPH + 2 O2 -> 13'-carboxy-gama-tocopherol + 3 H2O + 2 NADP+ | endoplasmic reticulum | - | (LOC100761725 or LOC100772743 or LOC100774306 or LOC100774306) and Por | -
RE2533C: RE2533 | Peroxynitrite + CO2 <-> Nitrosoperoxycarbonate | cytosol | - | - | -
RE2387C: RE2387 | Alpha-Tocopherol + H+ + NADPH + O2 -> 13'-hydroxy-alpha-tocopherol + H2O + NADP+ | cytosol | 1.14.13.30 | - | -
RE2383C: RE2383 | 13'-hydroxy-alpha-tocopherol + H+ + 2 NADPH + 2 O2 -> 13'-carboxy-alpha-tocopherol + 3 H2O + 2 NADP+ | cytosol | - | - | -
RE2387R: RE2387 | Alpha-Tocopherol + H+ + NADPH + O2 -> 13'-hydroxy-alpha-tocopherol + H2O + NADP+ | endoplasmic reticulum | 1.14.13.30 | (LOC100761725 or LOC100772743 or LOC100774306 or LOC100774306) and Por | -
RE2383R: RE2383 | 13'-hydroxy-alpha-tocopherol + H+ + 2 NADPH + 2 O2 -> 13'-carboxy-alpha-tocopherol + 3 H2O + 2 NADP+ | endoplasmic reticulum | - | (LOC100761725 or LOC100772743 or LOC100774306 or LOC100774306) and Por | -
RE2705C: RE2705 | Gama-tocopheroxyl radical + Nitrite <-> 5-nitro-gama-tocopherol | cytosol | - | - | -
RE2948C: RE2948 | Peroxynitrite + Gamma-Tocopherol + H+ <-> 5-nitro-gama-tocopherol + H2O | cytosol | - | - | -
RE3440C: RE3440 | 13'-hydroxy-gama-tocotrienol + H+ + 2 NADPH + 2 O2 -> 13'-carboxy-gama-tocotrienol + 3 H2O + 2 NADP+ | cytosol | - | - | -
RE3440R: RE3440 | 13'-hydroxy-gama-tocotrienol + H+ + 2 NADPH + 2 O2 -> 13'-carboxy-gama-tocotrienol + 3 H2O + 2 NADP+ | endoplasmic reticulum | - | (LOC100761725 or LOC100772743 or LOC100774306 or LOC100774306) and Por | -
RE3636C: RE3636 | Gama-tocopheroxyl radical + H2O <-> 8alpha-hydroxy-gama-tocopherone + H+ | cytosol | - | - | -
RE3295C: RE3295 | 8alpha-hydroxy-gama-tocopherone <-> Gama-tocopheryl quinone | cytosol | - | - | -
RE3464C: RE3464 | Alpha-Tocotrienol + H+ + NADPH + O2 -> 13'-hydroxy-alpha-tocotrienol + H2O + NADP+ | cytosol | - | - | -
RE3370C: RE3370 | 13'-hydroxy-alpha-tocotrienol + H+ + 2 NADPH + 2 O2 -> 13'-carboxy-alpha-tocotrienol + 3 H2O + 2 NADP+ | cytosol | - | - | -
RE3464R: RE3464 | Alpha-Tocotrienol + H+ + NADPH + O2 -> 13'-hydroxy-alpha-tocotrienol + H2O + NADP+ | endoplasmic reticulum | - | (LOC100761725 or LOC100772743 or LOC100774306 or LOC100774306) and Por | -
RE3370R: RE3370 | 13'-hydroxy-alpha-tocotrienol + H+ + 2 NADPH + 2 O2 -> 13'-carboxy-alpha-tocotrienol + 3 H2O + 2 NADP+ | endoplasmic reticulum | - | (LOC100761725 or LOC100772743 or LOC100774306 or LOC100774306) and Por | -

Genes: LOC100761725, LOC100772743, LOC100774306, Por